Reaction: H(+) (MNXM1) [side 1] + 5-hydroxy-(6E,8Z,11Z,14Z,17Z)-eicosapentaenoate (MNXM38127) [side 2] + ADP (MNXM40333) [side 1] + phosphate (MNXM9) [side 1] = 5-hydroxy-(6E,8Z,11Z,14Z,17Z)-eicosapentaenoate (MNXM38127) [side 1] + ATP (MNXM3) [side 1] + H2O (WATER) [side 1]
Mass and charge balanced. Transport between compartments.
Compounds:
- H(+) (MNXM1; mnx:PROTON), H, charge 1, SMILES [H+]
- 5-hydroxy-(6E,8Z,11Z,14Z,17Z)-eicosapentaenoate (MNXM38127; chebi:90737), C20H29O3, charge -1, SMILES CC/C=C\C/C=C\C/C=C\C/C=C\C=C\C(O)CCCC(=O)[O-]
- ADP (MNXM40333; chebi:456216), C10H12N5O10P2, charge -3, SMILES NC1=NC=NC2=C1N=CN2[C@@H]1O[C@H](COP(=O)([O-])OP(=O)([O-])[O-])[C@@H](O)[C@H]1O
- phosphate (MNXM9; chebi:43474), HO4P, charge -2, SMILES [H]OP(=O)([O-])[O-]
- ATP (MNXM3; chebi:30616), C10H12N5O13P3, charge -4, SMILES NC1=NC=NC2=C1N=CN2[C@@H]1O[C@H](COP(=O)([O-])OP(=O)([O-])OP(=O)([O-])[O-])[C@@H](O)[C@H]1O
- H2O (WATER; mnx:WATER), H2O, charge 0, SMILES [H]O[H]

The same reaction in each source database:
- BiGG: ADP C10H12N5O10P2 [cytosol] + H+ [cytosol] + Phosphate [cytosol] + 5-HEPE; 5-hydroxyeicosapentaenoate [extracellular] = ATP C10H12N5O13P3 [cytosol] + H2O H2O [cytosol] + 5-HEPE; 5-hydroxyeicosapentaenoate [cytosol]
- VMH: Water [cytosol] + ATP [cytosol] + 5-HEPE [cytosol] => h [cytosol] + ADP [cytosol] + hydrogenphosphate [cytosol] + 5-HEPE [extracellular]

Names: Transport (ATP-Dependent) into Extracellular Space

Source identifiers: BiGG CE7085te, VMH CE7085te
MetaNetX MNXR155188
